Tobacco-specific carcinogens induce hypermethylation, DNA adducts and DNA damage in Bladder Cancer
Tobacco-specific carcinogens induce hypermethylation, DNA adducts and DNA damage in Bladder Cancer. Feng Jin, et al. Cancer Prev Res (Phila). ;10(10):588-597. PMC5626664, F4

A) Box plots showing mRNA and protein expression of DNMT1, in untreated and treated J82 cells with NNK (p<0.005) and their quantification. B) The role of DNMT1 in methionine pathway. C) Isotopic distributions of 13C labeled methionine pathway metabolites showing down regulation of SAM and upregulation of SAH upon treatment with NNK and reverse with NNK followed by AZA in J82 cells. D) Correlation of DNMT1 expression with EMT scores from multiple public cohorts. F, G) mRNA and protein expression of N-cadherin, E-Cadherin and vimentin in J82 cells treated with NNK and BaP (p <0.005) and their quantification. β-actin was used as the loading control. I) Working model showing the alterations in BLCA associated with smoking.

Text mining of the figure suggests these Homo sapiens genes: CTRL, DNMT1, CDH2, CDH1, CR1
